Enzyme: 6-pyruvoyltetrahydropterin synthase
EC 4.2.3.12
Class: Lyases > Carbon-oxygen lyases > Acting on phosphates
Systematic name: 7,8-dihydroneopterin 3'-triphosphate triphosphate-lyase (6-pyruvoyl-5,6,7,8-tetrahydropterin-forming)
Also called: 2-amino-4-oxo-6-[(1S,2R)-1,2-dihydroxy-3-triphosphooxypropyl]-7,8-dihydroxypteridine triphosphate lyase; 6-[(1S,2R)-1,2-dihydroxy-3-triphosphooxypropyl]-7,8-dihydropterin triphosphate-lyase (6-pyruvoyl-5,6,7,8-tetrahydropterin-forming)

Reaction
* 7,8-dihydroneopterin 3'-triphosphate = 6-pyruvoyl-5,6,7,8-tetrahydropterin + triphosphate

Reactions in KEGG
* 7,8-Dihydroneopterin 3'-triphosphate <=> 6-Pyruvoyltetrahydropterin + Triphosphate (R04286)

Substrates
* 7,8-dihydroneopterin 3'-triphosphate

Products
* 6-pyruvoyl-5,6,7,8-tetrahydropterin; triphosphate

Pathways
* Folate biosynthesis (map00790)
* Metabolic pathways (map01100)

Comment
* Catalyses triphosphate elimination and an intramolecular redox reaction in the presence of Mg2+. It has been identified in human liver. This enzyme is involved in the de novo synthesis of tetrahydrobiopterin from GTP, with the other enzymes involved being EC 1.1.1.153 (sepiapterin reductase) and EC 3.5.4.16 (GTP cyclohydrolase I) [3].

Orthologs
* dihydroneopterin triphosphate aldolase (PTPS-III) / 6-pyruvoyltetrahydropterin synthase (PTPS, K22101)
* 6-pyruvoyltetrahydropterin/6-carboxytetrahydropterin synthase (queD, ptpS, K01737): human PTS; E. coli queD

History
* EC 4.2.3.12 created 1999 as EC 4.6.1.10, transferred 2000 to EC 4.2.3.12, modified 2001

References
* Milstien S and Kaufman S. The biosynthesis of tetrahydrobiopterin in rat brain. Purification and characterization of 6-pyruvoyl tetrahydropterin (2'-oxo)reductase. J Biol Chem 264:8066-73 (1989) PMID:2656673
* Thony B et al. Human 6-pyruvoyltetrahydropterin synthase: cDNA cloning and heterologous expression of the recombinant enzyme. Biochem Biophys Res Commun 189:1437-43 (1992) PMID:1282802
* Supangat S et al. Expression, purification, crystallization and preliminary X-ray analysis of sepiapterin reductase from Chlorobium tepidum. Acta Crystallogr Sect F Struct Biol Cryst Commun 61:202-4 (2005) PMID:16510994
